Curated chemical-gene interactions, Comparative Toxicogenomics Database
Organism: organism not stated

Effects on cell and tissue processes:
- [[Copper binds to phthalic acid binds to 1,10-phenanthroline] which co-treated with the compound] results in increased hydrogen peroxide catabolic process (PMID 22659117)
- [[Copper binds to phthalic acid binds to 2,2'-Dipyridyl] which co-treated with the compound] results in increased hydrogen peroxide catabolic process (PMID 22659117)

Compound: imidazole (MeSH C029899)
